2-amino-3,7-dideoxy-D-threo-hept-6-ulosonate synthase
Rhea reaction RHEA:25952

Enzyme classification: EC 2.2.1.10, 2-amino-3,7-dideoxy-D-threo-hept-6-ulosonate synthase
Equation: 1-deoxy-D-threo-hexo-2,5-diulose 6-phosphate + L-aspartate 4-semialdehyde = 2,3-dioxopropyl phosphate + 2-amino-2,3,7-trideoxy-D-lyxo-hept-6-ulosonate
Left side:
- 1-deoxy-D-threo-hexo-2,5-diulose 6-phosphate [1-deoxy-D-threo-hexo-2,5-diulose 6-phosphate(2−)]: CHEBI:58861; formula C6H9O8P, charge -2; SMILES CC(=O)[C@@H](O)[C@H](O)C(=O)COP(=O)([O-])[O-]
- L-aspartate 4-semialdehyde [L-aspartic acid 4-semialdehyde zwitterion]: CHEBI:537519; formula C4H7NO3, charge 0; SMILES [NH3+][C@@H](CC=O)C(=O)[O-]
Right side:
- 2,3-dioxopropyl phosphate [hydroxypyruvaldehyde phosphate(2−)]: CHEBI:58860; formula C3H3O6P, charge -2; SMILES O=CC(=O)COP(=O)([O-])[O-]
- 2-amino-2,3,7-trideoxy-D-lyxo-hept-6-ulosonate [2-amino-2,3,7-trideoxy-D-lyxo-hept-6-ulosonic acid zwitterion]: CHEBI:58859; formula C7H13NO5, charge 0; SMILES CC(=O)[C@@H](O)[C@H](O)C[C@H]([NH3+])C(=O)[O-]
Reaction SMILES (left to right): CC(=O)[C@@H](O)[C@H](O)C(=O)COP(=O)([O-])[O-].[H]C(=O)C[C@H]([NH3+])C(=O)[O-]>>[H]C(=O)C(=O)COP(=O)([O-])[O-].CC(=O)[C@@H](O)[C@H](O)C[C@H]([NH3+])C(=O)[O-]
Status: approved, chemically balanced.
Cross-references: MetaCyc RXN-10031; KEGG R08568

Enzymes curated in Swiss-Prot (12 proteins, 11 organisms):
- Methanocaldococcus jannaschii (strain ATCC 43067 / DSM 2661 / JAL-1 / JCM 10045 / NBRC 100440) (Methanococcus jannaschii): aroA', 2-amino-3,7-dideoxy-D-threo-hept-6-ulosonate synthase (Q57843; experimental; PMID:18318840)
- Aquifex aeolicus (strain VF5): aroA', 2-amino-3,7-dideoxy-D-threo-hept-6-ulosonate synthase (O67506; by sequence model)
- Archaeoglobus fulgidus (strain ATCC 49558 / DSM 4304 / JCM 9628 / NBRC 100126 / VC-16): aroA', 2-amino-3,7-dideoxy-D-threo-hept-6-ulosonate synthase 1 (O30009; by sequence model); AF_0108, Putative 2-amino-3,7-dideoxy-D-threo-hept-6-ulosonate synthase 2 (O30128; by sequence model)
- Halobacterium salinarum (strain ATCC 700922 / JCM 11081 / NRC-1) (Halobacterium halobium): aroA', 2-amino-3,7-dideoxy-D-threo-hept-6-ulosonate synthase (Q9HSB8; by sequence model)
- Methanococcus aeolicus (strain ATCC BAA-1280 / DSM 17508 / OCM 812 / Nankai-3): aroA', 2-amino-3,7-dideoxy-D-threo-hept-6-ulosonate synthase (A6UTT2; by sequence model)
- Methanococcus maripaludis (strain C5 / ATCC BAA-1333): aroA', 2-amino-3,7-dideoxy-D-threo-hept-6-ulosonate synthase (A4FYB3; by sequence model)
- Methanococcus maripaludis (strain C6 / ATCC BAA-1332): aroA', 2-amino-3,7-dideoxy-D-threo-hept-6-ulosonate synthase (A9A799; by sequence model)
- Methanococcus maripaludis (strain C7 / ATCC BAA-1331): aroA', 2-amino-3,7-dideoxy-D-threo-hept-6-ulosonate synthase (A6VJZ0; by sequence model)
- Methanococcus maripaludis (strain DSM 14266 / JCM 13030 / NBRC 101832 / S2 / LL): aroA', 2-amino-3,7-dideoxy-D-threo-hept-6-ulosonate synthase (Q6LZE3; by sequence model)
- Methanococcus vannielii (strain ATCC 35089 / DSM 1224 / JCM 13029 / OCM 148 / SB): aroA', 2-amino-3,7-dideoxy-D-threo-hept-6-ulosonate synthase (A6USC8; by sequence model)
- Methanothermobacter thermautotrophicus (strain ATCC 29096 / DSM 1053 / JCM 10044 / NBRC 100330 / Delta H) (Methanobacterium thermoautotrophicum): aroA', 2-amino-3,7-dideoxy-D-threo-hept-6-ulosonate synthase (O26679; by sequence model)

Literature: PMID:15182204, PMID:17713928, PMID:18318840
